Organism: Anaeromyxobacter sp. (strain K)

Member: D-alanine--D-alanine ligase, gene ddl (AnaeK_3830), UniProt B4UES4, EC 6.3.2.4
  2 D-alanine + ATP = D-alanyl-D-alanine + ADP + phosphate + H(+) [RHEA:11224]
  Cofactors: Mg(2+), Mn(2+)
  Location: Cytoplasm
  Function: Cell wall formation.
  Evidence for the pathway: by sequence model
Member: Phospho-N-acetylmuramoyl-pentapeptide-transferase, gene mraY (AnaeK_3824), UniProt B4UER8, EC 2.7.8.13
  UDP-N-acetyl-alpha-D-muramoyl-L-alanyl-gamma-D-glutamyl-meso-2,6-diaminopimeloyl-D-alanyl-D-alanine + di-trans,octa-cis-undecaprenyl phosphate = di-trans,octa-cis-undecaprenyl diphospho-N-acetyl-alpha-D-muramoyl-L-alanyl-D-glutamyl-meso-2,6-diaminopimeloyl-D-alanyl-D-alanine + UMP [RHEA:28386]
  Cofactors: Mg(2+)
  Location: Cell inner membrane; Multi-pass membrane protein
  Evidence for the pathway: by sequence model
Member: UDP-N-acetylglucosamine 1-carboxyvinyltransferase, gene murA (AnaeK_0392), UniProt B4UAY6, EC 2.5.1.7
  phosphoenolpyruvate + UDP-N-acetyl-alpha-D-glucosamine = UDP-N-acetyl-3-O-(1-carboxyvinyl)-alpha-D-glucosamine + phosphate [RHEA:18681]
  Location: Cytoplasm
  Function: Cell wall formation. Adds enolpyruvyl to UDP-N-acetylglucosamine.
  Evidence for the pathway: by sequence model
Member: UDP-N-acetylenolpyruvoylglucosamine reductase, gene murB (AnaeK_3829), UniProt B4UES3, EC 1.3.1.98
  UDP-N-acetyl-alpha-D-muramate + NADP(+) = UDP-N-acetyl-3-O-(1-carboxyvinyl)-alpha-D-glucosamine + NADPH + H(+) [RHEA:12248]
  Cofactors: FAD
  Location: Cytoplasm
  Evidence for the pathway: by sequence model
Member: UDP-N-acetylmuramate--L-alanine ligase, gene murC (AnaeK_3828), UniProt B4UES2, EC 6.3.2.8
  UDP-N-acetyl-alpha-D-muramate + L-alanine + ATP = UDP-N-acetyl-alpha-D-muramoyl-L-alanine + ADP + phosphate + H(+) [RHEA:23372]
  Location: Cytoplasm
  Evidence for the pathway: by sequence model
Member: UDP-N-acetylglucosamine--N-acetylmuramyl-(pentapeptide) pyrophosphoryl-undecaprenol N-acetylglucosamine transferase, gene murG (AnaeK_3827), UniProt B4UES1, EC 2.4.1.227
  di-trans,octa-cis-undecaprenyl diphospho-N-acetyl-alpha-D-muramoyl-L-alanyl-D-glutamyl-meso-2,6-diaminopimeloyl-D-alanyl-D-alanine + UDP-N-acetyl-alpha-D-glucosamine = di-trans,octa-cis-undecaprenyl diphospho-[N-acetyl-alpha-D-glucosaminyl-(1->4)]-N-acetyl-alpha-D-muramoyl-L-alanyl-D-glutamyl-meso-2,6-diaminopimeloyl-D-alanyl-D-alanine + UDP + H(+) [RHEA:31227]
  Location: Cell inner membrane; Peripheral membrane protein; Cytoplasmic side
  Evidence for the pathway: by sequence model

Pathway: peptidoglycan biosynthesis (cell wall biogenesis) in Anaeromyxobacter sp. (strain K).
